RHEA:29323: fumarate(in) + succinate(out) = fumarate(out) + succinate(in)

Left side:
- fumarate [fumarate(2−)] (inside): CHEBI:29806; formula C4H2O4, charge -2; SMILES O=C([O-])/C=C/C(=O)[O-]
- succinate [succinate(2−)] (outside): CHEBI:30031; formula C4H4O4, charge -2; SMILES O=C([O-])CCC(=O)[O-]
Right side:
- fumarate [fumarate(2−)] (outside): CHEBI:29806; formula C4H2O4, charge -2; SMILES O=C([O-])/C=C/C(=O)[O-]
- succinate [succinate(2−)] (inside): CHEBI:30031; formula C4H4O4, charge -2; SMILES O=C([O-])CCC(=O)[O-]
Reaction SMILES (left to right): O=C([O-])/C=C/C(=O)[O-].O=C([O-])CCC(=O)[O-]>>O=C([O-])/C=C/C(=O)[O-].O=C([O-])CCC(=O)[O-]
Status: approved, transport across a membrane, chemically balanced.
Gene Ontology function: GO:0005469 succinate:fumarate antiporter activity
Cross-references: EcoCyc TRANS-RXN-106; MetaCyc TRANS-RXN-106

Enzymes curated in Swiss-Prot (15 proteins, 7 organisms):
- Escherichia coli (strain K12): dcuA, C4-dicarboxylate transporter DcuA (P0ABN5; physiological direction right-to-left; experimental; PMID:7961398, PMID:8955408); dcuB, Anaerobic C4-dicarboxylate transporter DcuB (P0ABN9; physiological direction right-to-left; experimental; PMID:7961398, PMID:8955408); dcuC, Anaerobic C4-dicarboxylate transporter DcuC (P0ABP3; physiological direction right-to-left; experimental; PMID:8955408)
- Escherichia coli O157:H7: dcuA, C4-dicarboxylate transporter DcuA (P0ABN7; physiological direction right-to-left; by similarity); dcuB, Anaerobic C4-dicarboxylate transporter DcuB (P0ABP1; physiological direction right-to-left; by similarity); dcuC, Anaerobic C4-dicarboxylate transporter DcuC (P0ABP4; physiological direction right-to-left; by similarity)
- Escherichia coli O6:H1 (strain CFT073 / ATCC 700928 / UPEC): dcuA, C4-dicarboxylate transporter DcuA (P0ABN6; physiological direction right-to-left; by similarity); dcuB, Anaerobic C4-dicarboxylate transporter DcuB (P0ABP0; physiological direction right-to-left; by similarity); dcuC, Anaerobic C4-dicarboxylate transporter DcuC (Q8FJZ8; physiological direction right-to-left; by similarity)
- Haemophilus influenzae (strain ATCC 51907 / DSM 11121 / KW20 / Rd): dcuB, Anaerobic C4-dicarboxylate transporter DcuB (P44855; physiological direction right-to-left; by similarity)
- Serratia marcescens: dcuA, C4-dicarboxylate transporter DcuA (P40684; physiological direction right-to-left; by similarity)
- Shigella flexneri: dcuA, C4-dicarboxylate transporter DcuA (P0ABN8; physiological direction right-to-left; by similarity); dcuB, Anaerobic C4-dicarboxylate transporter DcuB (P0ABP2; physiological direction right-to-left; by similarity); dcuC, Anaerobic C4-dicarboxylate transporter DcuC (P0ABP5; physiological direction right-to-left; by similarity)
- Vibrio cholerae serotype O1 (strain ATCC 39315 / El Tor Inaba N16961): dcuC, Probable anaerobic C4-dicarboxylate transporter DcuC (Q9KLS6; physiological direction right-to-left; by similarity)

Literature: PMID:29995997
